Causal activity model. Organism: Mus musculus.

1. activity of Atp1a3 [mutant phenotype: PMID 24342563]
   occurs in: hippocampus [PMID 24342563]
   is causally upstream of or within brain-derived neurotrophic factor receptor signaling pathway [mutant phenotype: PMID 24342563]
2. activity of Atp1a3 [mutant phenotype: PMID 24342563]
   is causally upstream of or within behavior [mutant phenotype: PMID 24342563]
3. activity of Atp1a3 [mutant phenotype: PMID 24342563]
   is causally upstream of or within response to activity [mutant phenotype: PMID 24342563]
4. activity of Atp1a3 [mutant phenotype: PMID 24342563]
   is causally upstream of or within sleep [mutant phenotype: PMID 24342563]
5. activity of Atp1a3 [mutant phenotype: PMID 24342563]
   is causally upstream of or within response to hormone [mutant phenotype: PMID 24342563]

Gene products: Atp1a3

Model: Atp1a3 mouse PMID:24342563